SedoHeptulose 1,7-Bisphosphatase (SHB17, UniProt P36136)

Organism: Saccharomyces cerevisiae S288C
EC: 3.1.3.37

Function:
Sedoheptulose 1,7-bisphosphatase involved in riboneogenesis. Dephosphorylates sedoheptulose 1,7-bisphosphate (SBP), which is converted via the non-oxidative pentose phosphate pathway to ribose-5-phosphate. Has a fructose 1,6-bisphosphatase activity in vitro, but this is probably not biologically relevant, since deletion does not affect fructose 1,6-biphosphate (FBP) levels.

Reactions catalysed:
Sedoheptulose 1,7-bisphosphate + Water => D-Sedoheptulose 7-phosphate + Phosphate